Organism: Homo sapiens (Human)

Sub-pathway: D-glucuronate from myo-inositol
Step 1 of 1: Inositol oxygenase, gene MIOX, UniProt Q9UGB7, EC 1.13.99.1
  myo-inositol + O2 = D-glucuronate + H2O + H(+) [RHEA:23696] PMID:18364358
  Cofactors: Fe cation
  Location: Cytoplasm

Pathway: myo-inositol degradation into D-glucuronate (polyol metabolism) in Homo sapiens (Human).
